Organism: Streptococcus suis 05ZYH33
Source: RegPrecise 3
Regulator type: Transcription factor
Regulation mode: repressor
Size: 8 genes in 5 operons
Method: comparative genomics reconstruction; positions are relative to the first gene's start codon

Regulated operons:
Operon mmuP-mmuP-mmuM
  Site: CATAGTTTGAAGCTATA at -97 (score 5.6)
  mmuP (SSU05_2026): Predicted S-methylmethionine permease
  mmuP (SSU05_2025): Predicted S-methylmethionine permease
  mmuM (SSU05_2024): Homocysteine S-methyltransferase (EC 2.1.1.10)
Operon metE2
  Site: TATAGTTTTTAACTATG at -102 (score 5.8)
  metE2 (SSU05_1320): Methionine synthase II, vitamin-B12 independent (EC 2.1.1.14)
Operon metY
  Site: TATAGTTGTTAACTATA at -95 (score 5.9)
  metY (SSU05_1033): O-acetylhomoserine sulfhydrylase (EC 2.5.1.49)
Operon COG1878
  Site: TATAGTTAAAAGCAATA at -67 (score 5.4)
  COG1878 (SSU05_0510): Metal-dependent hydrolase (EC 3.-.-.-)
Operon metE-metF
  Sites: CATAGATAAAATCTATA at -235 (score 5.2); TATAGTCAAAAGTTATA at -99 (score 4.8)
  metE (SSU05_1774): 5-methyltetrahydropteroyltriglutamate--homocysteine methyltransferase (EC 2.1.1.14)
  metF (SSU05_1775): 5,10-methylenetetrahydrofolate reductase (EC 1.5.1.20)

Regulon: MtaR regulon
Biological process: Methionine metabolism
Effector: Homocysteine
Regulator family: LysR
Regulator locus tag: SSU05_1012
Regulog: MtaR - Streptococcaceae
